# ygiZ

Organism: Escherichia coli K-12 MG1655
Source: RegulonDB 14.5
Location: 3171879-3172211, reverse strand
Promoter sequences: the transcription start is the capital letter

Genes in order:
1. ygiZ (b3027): DUF2645 domain-containing inner membrane protein YgiZ

Transcription units:
- ygiZ, from promoter ygiZp, start -112 from ygiZ, sequence aaatgacaatactgatagccattcctcataattcttactcgcaccggaataatttacacgTttggttcggtttttttgggg; activated by RcsB-BglJ. Weak evidence.
